Receptor tyrosine kinase (RTK) family
Homo sapiens pathway, WikiPathways WP5471

An annotated list of receptor tyrosine kinase (RTK) genes


Also drawn, without a connecting line: EGFR; ERBB2; ERBB3; ERBB4; TIE; TEK; RYK; INSR; IGFR; PDGFRA; PDGFRB; M-CSFR; KIT; FLT3L; DDR1; DDR2; VEGFR1; VEGFR2; VEGFR3; RET; FGFR1; FGFR2; FGFR3; FGFR4; ROS; LTK; ALK; CCK4; TRKA; TRKB; TRKC; ROR1; ROR2; MUSK; MET; RON; EPHA1; EPHA2; EPHA3; EPHA4; EPHA5; EPHA6; AATYK1; AATYK2; AATYK3; EPHB1; EPHB2; EPHB3; EPHB4; EPHB5; EPHB6

Members (34): EGFR, ERBB2, ERBB3, ERBB4, INSR, PDGFRA, PDGFRB, KIT, FGFR1, FGFR2, FGFR3, FGFR4, MET, EPHA1, EPHA2, EPHA3, EPHA4, EPHA5, EPHA6, EPHB1, EPHB2, EPHB3, EPHB4, EPHB6, TEK, RYK, DDR1, DDR2, RET, LTK, ALK, ROR1, ROR2, MUSK

Diagram labels: Class I: EGFR; Class XI: TIE; Class XII: RYK; Class II: Insulin R; Class III: PDGFR; Class XIII: DDR; Class IV: VEGFR; Class XIV: RET; Class XV: ROS; Class V: FGFR; Class XVI: LTK; Class VI: CCK; Class VII: NGFR; Class XVII: ROR; Class XVIII: MUSK; Class VIII: HGFR; Class IX: FGFR; Class XIX: LMR; Class XX:; Class X: AXL
References:
- Ségaliny AI et al. (2015) Receptor tyrosine kinases: Characterisation, mechanism of action and therapeutic interests for bone cancers. J Bone Oncol. PMID 26579483